RHEA:65428: deamido-NAD(+)(in) + NAD(+)(out) = deamido-NAD(+)(out) + NAD(+)(in)

Left side:
- deamido-NAD(+) [deamido-NAD(2−)] (inside): CHEBI:58437; formula C21H24N6O15P2, charge -2; SMILES Nc1ncnc2c1ncn2[C@@H]1O[C@H](COP(=O)([O-])OP(=O)([O-])OC[C@H]2O[C@@H]([n+]3cccc(C(=O)[O-])c3)[C@H](O)[C@@H]2O)[C@@H](O)[C@H]1O
- NAD(+) [NAD(1−)] (outside): CHEBI:57540; formula C21H26N7O14P2, charge -1; SMILES NC(=O)c1ccc[n+]([C@@H]2O[C@H](COP(=O)([O-])OP(=O)([O-])OC[C@H]3O[C@@H](n4cnc5c(N)ncnc54)[C@H](O)[C@@H]3O)[C@@H](O)[C@H]2O)c1
Right side:
- deamido-NAD(+) [deamido-NAD(2−)] (outside): CHEBI:58437; formula C21H24N6O15P2, charge -2; SMILES Nc1ncnc2c1ncn2[C@@H]1O[C@H](COP(=O)([O-])OP(=O)([O-])OC[C@H]2O[C@@H]([n+]3cccc(C(=O)[O-])c3)[C@H](O)[C@@H]2O)[C@@H](O)[C@H]1O
- NAD(+) [NAD(1−)] (inside): CHEBI:57540; formula C21H26N7O14P2, charge -1; SMILES NC(=O)c1ccc[n+]([C@@H]2O[C@H](COP(=O)([O-])OP(=O)([O-])OC[C@H]3O[C@@H](n4cnc5c(N)ncnc54)[C@H](O)[C@@H]3O)[C@@H](O)[C@H]2O)c1
Reaction SMILES (left to right): NC1=NC=NC2=C1N=CN2[C@@H]1O[C@H](COP(=O)([O-])OP(=O)([O-])OC[C@H]2O[C@@H]([N+]3=CC(C(=O)[O-])=CC=C3)[C@H](O)[C@@H]2O)[C@@H](O)[C@H]1O.NC(=O)C1=CC=C[N+]([C@@H]2O[C@H](COP(=O)([O-])OP(=O)([O-])OC[C@H]3O[C@@H](N4C=NC5=C4N=CN=C5N)[C@H](O)[C@@H]3O)[C@@H](O)[C@H]2O)=C1>>NC1=NC=NC2=C1N=CN2[C@@H]1O[C@H](COP(=O)([O-])OP(=O)([O-])OC[C@H]2O[C@@H]([N+]3=CC(C(=O)[O-])=CC=C3)[C@H](O)[C@@H]2O)[C@@H](O)[C@H]1O.NC(=O)C1=CC=C[N+]([C@@H]2O[C@H](COP(=O)([O-])OP(=O)([O-])OC[C@H]3O[C@@H](N4C=NC5=C4N=CN=C5N)[C@H](O)[C@@H]3O)[C@@H](O)[C@H]2O)=C1
Status: approved, transport across a membrane, chemically balanced.

Enzymes curated in Swiss-Prot (2 proteins, 1 organisms):
- Saccharomyces cerevisiae (strain ATCC 204508 / S288c) (Baker's yeast): YEA6, Mitochondrial nicotinamide adenine dinucleotide transporter 2 (P39953; physiological direction left-to-right; experimental; PMID:16291748); YIA6, Mitochondrial nicotinamide adenine dinucleotide transporter 1 (P40556; physiological direction left-to-right; experimental; PMID:16291748)

Literature: PMID:16291748
